Relations of Homo sapiens MIR646HG in Comparative Toxicogenomics Database, through Pathway Commons

MIR646HG is affected by aflatoxin B1 [PMID 30157460]; benzo[a]pyrene [PMID 30157460]; benzo[e]pyrene [PMID 30157460]; butanal [PMID 26079696]; methapyrilene [PMID 30157460]; propofol [PMID 35238236]; titanium dioxide [PMID 34973136].